Organism: Legionella pneumophila (strain Paris)

Sub-pathway: lipid IV(A) from (3R)-3-hydroxytetradecanoyl-[acyl-carrier-protein] and UDP-N-acetyl-alpha-D-glucosamine
Step 2 of 6: UDP-3-O-acyl-N-acetylglucosamine deacetylase, gene lpxC (lpp2661), UniProt Q5X1T2, EC 3.5.1.108
  a UDP-3-O-[(3R)-3-hydroxyacyl]-N-acetyl-alpha-D-glucosamine + H2O = a UDP-3-O-[(3R)-3-hydroxyacyl]-alpha-D-glucosamine + acetate [RHEA:67816]
  Cofactors: Zn(2+)
  Function: Catalyzes the hydrolysis of UDP-3-O-myristoyl-N-acetylglucosamine to form UDP-3-O-myristoylglucosamine and acetate, the committed step in lipid A biosynthesis.
  Evidence for the pathway: by sequence model
Step 6 of 6: Tetraacyldisaccharide 4'-kinase, gene lpxK (lpp1781), UniProt Q5X499, EC 2.7.1.130
  a lipid A disaccharide + ATP = a lipid IVA + ADP + H(+) [RHEA:67840]
  Evidence for the pathway: by sequence model

Pathway: lipid IV(A) biosynthesis (glycolipid biosynthesis) in Legionella pneumophila (strain Paris).
